Interplay between innate and adaptive immunity in the defense against cancer
The Inclusion of Dietary and Medicinal Mushrooms into Translational Oncology: Pros and Cons at the Molecular Level. Yulia Kirdeeva, et al. Int J Mol Sci. 2026 Feb;27(3). PMC12897983, F3

An overview of the interplay between innate and adaptive immunity in the defense against cancer. Dendritic cells (DCs) present antigens to CD8+ T cells. They are also crucial for initiating Th1 immune responses because they produce interleukin-12 (IL-12), which drives the differentiation of naïve T cells into Th1 cells. Th1 cells then activate DCs by producing IFN-γ, which enhances their ability to kill tumor cells directly. M1 macrophages promote Th1 cell development and function. Th1 cells can further polarize macrophages toward the M1 phenotype, creating a positive feedback loop. Additionally, M1 macrophages can induce and activate CD8+ T cells. In turn, M2 macrophages secrete vascular endothelial growth factor (VEGF) and epidermal growth factor (EGF). VEGF stimulates angiogenesis, and EGF activates the epidermal growth factor receptor (EGFR) signaling pathway. These factors can encourage proliferation and metastasis. Furthermore, M2 macrophages can promote PD-L1 expression on cancer cells, thereby reducing the ability of CD8+ T cells to kill tumor cells. Neutrophils produce reactive oxygen species (ROS), which increase the mutation load in malignant cells. They also secrete other pro-tumorigenic components, such as neutrophilic extracellular traps (NETs), leukotrienes, and prostaglandin E2 (PGE2). Natural killer (NK) cells destroy tumor cells and produce interferon gamma (IFNγ), which influences the differentiation of Th1 cells. Th2 cells secrete cytokines, including IL-4, IL-5, and IL-13, that promote the development of M2 macrophages. Additionally, IL-4, produced by Th2 cells, can indirectly enhance the metastatic potential of cancer cells. Tumor-infiltrating B cells produce tumor-specific antibodies that destroy tumors by attracting NK cells, macrophages, and neutrophils. The arrows indicate activation of processes, and the bars indicate suppression. Further explanations are provided in the text

Possible Homo sapiens genes, matched automatically to the figure's text: IFNG, TNF, EGF, CD4
